Relations of Homo sapiens CSN1S2AP in Comparative Toxicogenomics Database, through Pathway Commons

CSN1S2AP is affected by aflatoxin B1 [PMID 27153756]; valproic acid [PMID 29154799].